Organism: Homo sapiens

Regulation collected from pathway and interaction resources:
E2F4 (Transcription factor E2F4) regulates transcription of [this gene product] [HOCOMOCO, HTRIdb, JASPAR, PAZAR, DoRothEA confidence C; PMID 17531812]
Transcription factors without a cited paper, each regulates transcription of [this gene product]: E2F1 [HOCOMOCO, RegNetwork, TRED, DoRothEA confidence C]

Intercellular roles and location: intracellular

Target: TXNL1
Identifier: O43396
Protein name: Thioredoxin-like protein 1